# Phospholipase D1 (SPO14, UniProt P36126)

Organism: Saccharomyces cerevisiae S288C
EC: 3.1.4.4

## Function
Required for meiosis and spore formation. Seems to be involved in the coordinate induction of late meiotic events. PLD activity is induced under sporulation conditions and seems to be necessary to complete the meiotic cycle, but not for vegetative cell growth.

## Reactions catalysed
PC(16:0/16:0) + Water => Choline + Hydrogen Ion + PA(16:0/16:0)